(R)-pantothenate biosynthesis in Bacillus cereus (strain ATCC 10987 / NRS 248)

Class: Cofactor biosynthesis

Sub-pathway: (R)-pantoate from 3-methyl-2-oxobutanoate
Step 1 of 2: 3-methyl-2-oxobutanoate hydroxymethyltransferase, gene panB (BCE_1668), UniProt Q73AV4, EC 2.1.2.11
  (6R)-5,10-methylene-5,6,7,8-tetrahydrofolate + 3-methyl-2-oxobutanoate + H2O = 2-dehydropantoate + (6S)-5,6,7,8-tetrahydrofolate [RHEA:11824]
  Cofactors: Mg(2+)
  Location: Cytoplasm
  Function: Catalyzes the reversible reaction in which hydroxymethyl group from 5,10-methylenetetrahydrofolate is transferred onto alpha-ketoisovalerate to form ketopantoate.
  Evidence for the pathway: by sequence model

Sub-pathway: beta-alanine from L-aspartate
Step 1 of 1: Aspartate 1-decarboxylase, gene panD (BCE_1670), UniProt Q73AV2, EC 4.1.1.11
  L-aspartate + H(+) = beta-alanine + CO2 [RHEA:19497]
  Cofactors: pyruvate
  Location: Cytoplasm
  Function: Catalyzes the pyruvoyl-dependent decarboxylation of aspartate to produce beta-alanine.
  Evidence for the pathway: by sequence model

Sub-pathway: (R)-pantothenate from (R)-pantoate and beta-alanine
Step 1 of 1: Pantothenate synthetase, gene panC (BCE_1669), UniProt Q73AV3, EC 6.3.2.1
  (R)-pantoate + beta-alanine + ATP = (R)-pantothenate + AMP + diphosphate + H(+) [RHEA:10912]
  Location: Cytoplasm
  Evidence for the pathway: by sequence model
